Tryptophan biosynthesis in Lactiplantibacillus plantarum
Subsystem of Ankrah2021 - Genome scale metabolic model of Drosophila gut microbe Lactobacillus plantarum (BioModels MODEL2002040006), a genome-scale metabolic model of Lactiplantibacillus plantarum. It holds 7 reactions and 7 genes.

reaction | equation | compartment | EC | gene rule | PMID
Anthranilate synthase | chorismate + L-Glutamine → Anthranilate + L-Glutamate + H+ + Pyruvate | cytoplasm | 4.1.3.27 | LpDm1_2860 and LpDm1_2859 | -
Anthranilate phosphoribosyltransferase | Anthranilate + 5-Phospho-alpha-D-ribose 1-diphosphate → Diphosphate + N-(5-Phospho-D-ribosyl)anthranilate | cytoplasm | 2.4.2.18 | LpDm1_2858 | -
Phosphoribosylanthranilate isomerase (irreversible) | N-(5-Phospho-D-ribosyl)anthranilate → 1-(2-Carboxyphenylamino)-1-deoxy-D-ribulose 5-phosphate | cytoplasm | 5.3.1.24 | LpDm1_2856 | -
Indole-3-glycerol-phosphate synthase | 1-(2-Carboxyphenylamino)-1-deoxy-D-ribulose 5-phosphate + H+ → C-(3-Indolyl)-glycerol 3-phosphate + CO2 + H2O | cytoplasm | 4.1.1.48 | LpDm1_2857 | -
Tryptophan synthase (indoleglycerol phosphate) | C-(3-Indolyl)-glycerol 3-phosphate + L-Serine → Glyceraldehyde 3-phosphate + H2O + L-Tryptophan | cytoplasm | 4.2.1.20 | LpDm1_2854 and LpDm1_2855 | -
TRPS3r | C-(3-Indolyl)-glycerol 3-phosphate ⇌ Glyceraldehyde 3-phosphate + Indole | cytoplasm | 4.2.1.20 | LpDm1_2854 and LpDm1_2855 | -
Tryptophan synthase (indole) | Indole + L-Serine → H2O + L-Tryptophan | cytoplasm | 4.2.1.20 | LpDm1_2854 and LpDm1_2855 | -